Pathway: IMP biosynthesis via de novo pathway
Organism: Neisseria gonorrhoeae (strain ATCC 700825 / FA 1090)

Class: Purine metabolism

Sub-pathway: 5-amino-1-(5-phospho-D-ribosyl)imidazole from N(2)-formyl-N(1)-(5-phospho-D-ribosyl)glycinamide
Step 1 of 2: Phosphoribosylformylglycinamidine synthase, gene purL (NGO_1183), UniProt Q5F7J4, EC 6.3.5.3
  N(2)-formyl-N(1)-(5-phospho-beta-D-ribosyl)glycinamide + L-glutamine + ATP + H2O = 2-formamido-N(1)-(5-O-phospho-beta-D-ribosyl)acetamidine + L-glutamate + ADP + phosphate + H(+) [RHEA:17129]
  Location: Cytoplasm
  Evidence for the pathway: by sequence model
Step 2 of 2: Phosphoribosylformylglycinamidine cyclo-ligase, gene purM (NGO_0526), UniProt Q5F973, EC 6.3.3.1
  2-formamido-N(1)-(5-O-phospho-beta-D-ribosyl)acetamidine + ATP = 5-amino-1-(5-phospho-beta-D-ribosyl)imidazole + ADP + phosphate + H(+) [RHEA:23032]
  Location: Cytoplasm
  Evidence for the pathway: by sequence model

Sub-pathway: 5-formamido-1-(5-phospho-D-ribosyl)imidazole-4-carboxamide from 5-amino-1-(5-phospho-D-ribosyl)imidazole-4-carboxamide (10-formyl THF route)
Step 1 of 1: Bifunctional purine biosynthesis protein PurH, gene purH (NGO_1466), UniProt Q5F6T1, EC 2.1.2.3, 3.5.4.10
  (6R)-10-formyltetrahydrofolate + 5-amino-1-(5-phospho-beta-D-ribosyl)imidazole-4-carboxamide = 5-formamido-1-(5-phospho-D-ribosyl)imidazole-4-carboxamide + (6S)-5,6,7,8-tetrahydrofolate [RHEA:22192]
  IMP + H2O = 5-formamido-1-(5-phospho-D-ribosyl)imidazole-4-carboxamide [RHEA:18445]
  Evidence for the pathway: by sequence model

Sub-pathway: IMP from 5-formamido-1-(5-phospho-D-ribosyl)imidazole-4-carboxamide
Step 1 of 1: Bifunctional purine biosynthesis protein PurH, gene purH (NGO_1466), UniProt Q5F6T1, EC 2.1.2.3, 3.5.4.10
  (6R)-10-formyltetrahydrofolate + 5-amino-1-(5-phospho-beta-D-ribosyl)imidazole-4-carboxamide = 5-formamido-1-(5-phospho-D-ribosyl)imidazole-4-carboxamide + (6S)-5,6,7,8-tetrahydrofolate [RHEA:22192]
  IMP + H2O = 5-formamido-1-(5-phospho-D-ribosyl)imidazole-4-carboxamide [RHEA:18445]
  Evidence for the pathway: by sequence model
